Atg10: innate immunity interactions
Curated in InnateDB. Organism: Mus musculus.

- ATG12 interacts with Atg10 (physical association). anti tag coimmunoprecipitation, epithelial cell, embryonic kidney cell line, PMID 12890687; affinity chromatography technology, PMID 12890687
- ATG7 interacts with Atg10 (physical association). anti tag coimmunoprecipitation, epithelial cell, embryonic kidney cell line, PMID 12890687
- MAP1LC3A interacts with Atg10 (physical association). anti tag coimmunoprecipitation, epithelial cell, embryonic kidney cell line, PMID 12890687